Reaction: (6Z,9Z,12Z,15Z,18Z,21Z)-tetracosahexaenoyl-CoA + H2O = Tetracosahexaenoic acid, n-3 + H(+) + CoA
Mass and charge balanced.
Compounds:
- (6Z,9Z,12Z,15Z,18Z,21Z)-tetracosahexaenoyl-CoA (MNXM1104667; chebi:74086), C45H66N7O17P3S, charge -4, SMILES CC/C=C\C/C=C\C/C=C\C/C=C\C/C=C\C/C=C\CCCCC(=O)SCCNC(=O)CCNC(=O)[C@H](O)C(C)(C)COP(=O)([O-])OP(=O)([O-])OC[C@H]1O[C@@H](N2C=NC3=C2N=CN=C3N)[C@H](O)[C@@H]1OP(=O)([O-])[O-]
- H2O (WATER; mnx:WATER), H2O, charge 0, SMILES [H]O[H]
- Tetracosahexaenoic acid, n-3 (MNXM12996; biggM:tethex3), C24H35O2, charge -1, SMILES CC/C=C\C/C=C\C/C=C\C/C=C\C/C=C\CC=CCCCCC(=O)[O-]
- H(+) (MNXM1; mnx:PROTON), H, charge 1, SMILES [H+]
- CoA (MNXM727276; chebi:57287), C21H32N7O16P3S, charge -4, SMILES CC(C)(COP(=O)([O-])OP(=O)([O-])OC[C@H]1O[C@@H](N2C=NC3=C2N=CN=C3N)[C@H](O)[C@@H]1OP(=O)([O-])[O-])[C@@H](O)C(=O)NCCC(=O)NCCS

The same reaction in each source database:
- BiGG: Coenzyme A + H+ + Tetracosahexaenoic acid, n-3 = H2O H2O + Tetracosahexaenoyl coenzyme A

Names: Palmitoyl Coenzyme A Hydrolase

Source identifiers: BiGG HMR_0374
MetaNetX MNXR158329
